A KEGG ortholog group

[Functional classification]
* KEGG Orthology (KO) > Brite Hierarchies > Protein families: genetic information processing > Ribosome biogenesis
* Ribosome biogenesis > Eukaryotic type > 90S particles > Other 90S particles

Name of this ortholog: ribosome biogenesis protein ENP2
KEGG ortholog K14788
Symbol: NOL10, ENP2

[Genes in model organisms]
* Homo sapiens (human): NOL10
* Mus musculus (house mouse): Nol10
* Drosophila melanogaster (fruit fly): l(2)34Fd
* Caenorhabditis elegans (nematode): nol-10
* Saccharomyces cerevisiae (budding yeast): ENP2
* Arabidopsis thaliana (thale cress): EDA7
* Rattus norvegicus (rat): Nol10
* Danio rerio (zebrafish): nol10
* Schizosaccharomyces pombe (fission yeast): enp2
* Oryza sativa japonica (Japanese rice): 4339985

[References]
* Wade CH et al. The budding yeast rRNA and ribosome biosynthesis (RRB) regulon contains over 200 genes. Yeast 23:293-306 (2006) PMID:16544271
